MNXR194801: molybdenum cofactor guanylyltransferase

Reaction: MobA + TorD = Enzyme-ligand complex
Not balanced or not checked.
Compounds:
- MobA (MNXM1137201; sabiorkM:31441)
- TorD (MNXM1137205; sabiorkM:31445)
- Enzyme-ligand complex (MNXM162296; sabiorkM:29030)
EC numbers: 2.7.7.77 (molybdenum cofactor guanylyltransferase)

The same reaction in each source database:
- SABIO-RK 15341: MobA + TorD = Enzyme-ligand complex
